Disease: Fumarase deficiency
KEGG disease H02004
Also called: Fumaric aciduria
Category: Inherited metabolic disorder

Fumarase deficiency (fumaric aciduria) is a rare autosomal recessive metabolic disorder caused by deficient activity of fumarate hydratase (FH, fumarase), one of the constituent enzymes of the Krebs tricarboxylic acid cycle. Patients usually present early in infancy with a severe encephalopathy, including hypotonia, developmental retardation, and seizures. Many of them have died during the first several years of life.

[Genes]
FH (fumarate hydratase)

[Pathways]
Citrate cycle (TCA cycle) (hsa00020)

[Networks]
Citrate cycle and pyruvate metabolism (nt06031)

[Parent group]
Diseases of the tricarboxylic acid cycle
Mitochondrial disease

[Classification]
Human diseases in ICD-11 classification > 05 Endocrine, nutritional or metabolic diseases > Metabolic disorders > Inborn errors of metabolism > 5C53  Inborn errors of energy metabolism
Pathway-based classification of diseases > Carbohydrate metabolism > nt06031  Citrate cycle and pyruvate metabolism

[Cross-references]
ICD-11: 5C53.1
MeSH: C538191
OMIM: 606812

[References]
Bourgeron T et al. Mutation of the fumarase gene in two siblings with progressive encephalopathy and fumarase deficiency. J Clin Invest 93:2514-8 (1994) PMID:8200987
Kerrigan JF et al. Fumaric aciduria: clinical and imaging features.
